Pathway figure: MyD88-independent signaling pathway
Paper: Metabolic Endotoxemia: From the Gut to Neurodegeneration. Mateusz Chmielarz, et al. Int J Mol Sci. 2024 Jul;25(13). PMC11241432, F3
Text mining of the figure suggests these Homo sapiens genes: MAL, MYD88, IRAK4, IRAK1, TRAF6, TAB1, TAB2, TAB3

Caption: The MyD88-independent signaling pathway. Recognition of LPS activates MyD88-dependent and TRIF-dependent pathways. Recruitment of MyD88 by TIRAP initiates the interaction of IRAKs and TRAF6, activating transcription factors. AP1, activated protein 1; IRAK, interleukin receptor-associated kinase; IKK, inhibitor of k B kinase; JNK, c-Jun N-terminal kinase; MAPK, mitogen-activated protein kinase; MyD88, myeloid differentiation primary response protein 88; NF-kB, nuclear factor-kB; p38, protein 38; TAK1, transforming growth factor β-activated kinase 1; TRIF-related adaptor molecule; TIRAP, TIR domain-containing adaptor protein
